MNXR163398: D-tagatose 6-phosphate 4-epimerase

Reaction: beta-D-fructose 6-phosphate = D-tagatofuranose 6-phosphate
Mass and charge balanced.
Compounds:
- beta-D-fructose 6-phosphate (MNXM1107898; chebi:57634), C6H11O9P, charge -2, SMILES O=P([O-])([O-])OC[C@H]1O[C@](O)(CO)[C@@H](O)[C@@H]1O
- D-tagatofuranose 6-phosphate (MNXM1107945; chebi:58695), C6H11O9P, charge -2, SMILES O=P([O-])([O-])OC[C@H]1OC(O)(CO)[C@@H](O)[C@H]1O
EC numbers: 5.1.3.40 (D-tagatose 6-phosphate 4-epimerase)

The same reaction in each source database:
- KEGG R11623 (D-tagatose 6-phosphate 4-epimerase): D-Tagatose 6-phosphate <=> D-Fructose 6-phosphate
